MNXR162040: Phospholipid: diacylglycerol acyltransferase (16:0/14:0/16:0)

Reaction: 1,2-Diacyl-sn-glycerol(16:0/14:0) + Phosphatidylethanolamine(20:5(5Z,8Z,11Z,14Z,17Z)/16:0) = 1-20:5(5Z,8Z,11Z,14Z,17Z)-2-lysophosphatidylethanolamine + Triacylglycerol (16:0/14:0/16:0)
Not balanced or not checked.
Compounds:
- 1,2-Diacyl-sn-glycerol(16:0/14:0) (MNXM1091510; biggM:12dgr160140)
- Phosphatidylethanolamine(20:5(5Z,8Z,11Z,14Z,17Z)/16:0) (MNXM1093900; biggM:pe205n3160)
- 1-20:5(5Z,8Z,11Z,14Z,17Z)-2-lysophosphatidylethanolamine (MNXM1091657; biggM:1agpe205)
- Triacylglycerol (16:0/14:0/16:0) (MNXM1094172; biggM:tag160140160)

The same reaction in each source database:
- BiGG PLDAGAT_PALM_MYRS_PALM_PE_14_c (Phospholipid: diacylglycerol acyltransferase (16:0/14:0/16:0)): 1-20:5(5Z,8Z,11Z,14Z,17Z)-2-lysophosphatidylethanolamine + Triacylglycerol (16:0/14:0/16:0) = 1,2-Diacyl-sn-glycerol(16:0/14:0) + Phosphatidylethanolamine(20:5(5Z,8Z,11Z,14Z,17Z)/16:0)
